Caption: Main molecular targets regulated by PARP-1 in HF. PARP-1 detects damaged cellular DNA and initiates the ASK1-JNK pathway, leading to EMT and increased collagen I/III and α-SMA expression, which exacerbates HF. α-SMA, α-smooth muscle actin; ASK1, apoptotic signal-regulating kinase 1; EMT, epithelial-to-mesenchymal transition; HF, hepatic fibrosis; HSCs, hepatic stellate cells; KCs, Kupffer cells; PARP-1, poly(ADP-ribose) polymerase-1
Paper: PARP-1 in liver diseases: Molecular mechanisms, therapeutic potential and emerging clinical applications (Review). Kaipeng Hu, et al. Mol Med Rep. 2025 Dec;32(6). PMC12486748, F2
Pathway figure: Main molecular targets regulated by PARP-1 in HF
